Pathway figure: The HPLC spectra of CIP removal by 30% (2 min), 60% (4 min), 90% (8 min), and 99% (20 min) in the H2O2‐alone system, and the CIP removal by 30% (2 min), 60% (4 min), 90% (6 min), and 99% (20 min) in the Bi12FeO20‐H2O2 system
Paper: Surface‐Bound Superoxide Radical‐Mediated Photo‐Fenton Mineralization of Ciprofloxacin on Fe‐Sillenite Nanosheets. Wenting Qiu, et al. Adv Sci (Weinh). 2026 May;13(29). PMC13205808, F4

Caption: (a) The HPLC spectra of CIP removal by 30% (2 min), 60% (4 min), 90% (8 min), and 99% (20 min) in the H2O2‐alone system, and the CIP removal by 30% (2 min), 60% (4 min), 90% (6 min), and 99% (20 min) in the Bi12FeO20‐H2O2 system. (b) The HPLC spectra with extended degradation time to 90 min for H2O2‐alone and Bi12FeO20‐H2O2 systems. (c) The possible degradation pathway of CIP in the H2O2‐alone and Bi12FeO20‐H2O2 system. (d) The HPLC spectra of CIP degradation at the time when the CIP peak is completely removed in the H2O2‐alone system with different capture reagents. (e) The changes of the P9 intermediate and H2O2 concentration depending on the time variation in the H2O2 system before and after the addition of Bi12FeO20. Degradation conditions: [CIP] = 10 mg·L−1, [Bi12FeO20] = 0.5 g·L−1, [H2O2] = 2 mm, [IPA] = 5 mm, [PDA] = 10 ppm
